MNXR123472: RXN1G-129.c

Reaction: S-formylmycothiol (MNXM1854) + H2O (WATER) = H(+) (MNXM1) + formate (MNXM39) + mycothiol (MNXM726899)
Mass and charge balanced.
Compounds:
- S-formylmycothiol (MNXM1854; chebi:15735), C18H30N2O13S, charge 0, SMILES CC(=O)N[C@@H](CSC=O)C(=O)N[C@H]1[C@@H](O[C@@H]2[C@H](O)[C@H](O)[C@@H](O)[C@H](O)[C@H]2O)O[C@H](CO)[C@@H](O)[C@@H]1O
- H2O (WATER; mnx:WATER), H2O, charge 0, SMILES [H]O[H]
- H(+) (MNXM1; mnx:PROTON), H, charge 1, SMILES [H+]
- formate (MNXM39; chebi:15740), CHO2, charge -1, SMILES [H]C(=O)[O-]
- mycothiol (MNXM726899; chebi:16768), C17H30N2O12S, charge 0, SMILES CC(=O)N[C@@H](CS)C(=O)N[C@H]1[C@@H](O[C@@H]2[C@H](O)[C@H](O)[C@@H](O)[C@H](O)[C@H]2O)O[C@H](CO)[C@@H](O)[C@@H]1O
EC numbers: 3.13.1

The same reaction in each source database:
- MetaCyc RXN1G-129: S-formylmycothiol + H2O => H+ + mycothiol + formate
- ModelSEED rxn26555 (RXN1G-129.c): H2O + S-Formylmycothiol = Formate + H+ + Mycothiol
